A drug

Properties:
Formula: C30H24N4O10
Exact mass: 600.1492
Mol weight: 600.53

Efficacy:
Antihyperlipidemic, Vasodilator

The drug described above: Nicofuranose (INN)
KEGG drug D07189

Classification:
Anatomical Therapeutic Chemical (ATC) classification > C CARDIOVASCULAR SYSTEM > C10 LIPID MODIFYING AGENTS > C10A LIPID MODIFYING AGENTS, PLAIN > C10AD Nicotinic acid and derivatives > C10AD03 Nicofuranose

Comment:
Nicotinic acid derivative
ATC code: C10AD03

Cross-references:
CAS: 15351-13-0
PubChem: 51091527
LigandBox: D07189
NIKKAJI: J8.561H
